Ligand: [D-Trp32]NPY
Type: peptide

Targets:
Y2 receptor [Npy2r] (agonist, full agonist; pKi 7.3; rat; PMID 11408607)
Y2 receptor [NPY2R] (agonist, full agonist; pKi 6.8; human; PMID 8632753)
Y5 receptor [Npy5r] (agonist, full agonist; pKi 8.2; rat; PMID 8824284)
Y5 receptor [NPY5R] (agonist, full agonist; pKi 8.1; human; PMID 8824284)